Abcf2 (MGI:MGI:1351657)
Organism: Mus musculus
Type: Gene Ontology causal activity model

Annotated activities:
- Abcf2 has no recorded biological process [no data found: GO_REF:0000015]
- Abcf2 has protein binding; input Ypel4 [physical interaction: PMID 34354145]
Other statements:
- Abcf2 (located in mitochondrion) [high throughput direct assay: PMID 18614015]